Pathway: ubiquinone biosynthesis
Organism: Verminephrobacter eiseniae (strain EF01-2)

Class: Cofactor biosynthesis

Member: 3-demethoxyubiquinol 3-hydroxylase, gene coq7 (Veis_1305), UniProt A1WHG6, EC 1.14.99.60
  a 5-methoxy-2-methyl-3-(all-trans-polyprenyl)benzene-1,4-diol + AH2 + O2 = a 3-demethylubiquinol + A + H2O [RHEA:50908]
  Cofactors: Fe cation
  Location: Cell membrane; Peripheral membrane protein
  Function: Catalyzes the hydroxylation of 2-nonaprenyl-3-methyl-6-methoxy-1,4-benzoquinol during ubiquinone biosynthesis.
  Evidence for the pathway: by sequence model
Member: 4-hydroxybenzoate octaprenyltransferase, gene ubiA (Veis_2330), UniProt A1WKC0, EC 2.5.1.39
  all-trans-octaprenyl diphosphate + 4-hydroxybenzoate = 4-hydroxy-3-(all-trans-octaprenyl)benzoate + diphosphate [RHEA:27782]
  Cofactors: Mg(2+)
  Location: Cell inner membrane; Multi-pass membrane protein
  Evidence for the pathway: by sequence model
